Automatic matches of the figure's words to Homo sapiens gene names (unchecked): LRPAP1, ADH1A, ADH1B, ADH4, ADH5, ADHFE1, TRPM6, PDC, DBI, ADH1C, ADH7, ADH6

Caption: Overview of the regulation of group-VII ERF factor stability in Arabidopsis. The stability of plant ERF-VII proteins is controlled by intracellular O2 and NO levels by means of the Arg-Cys/N-end rule pathway (NERP). The N-terminal Cys, exposed upon Met cleavage by MAP (Met aminopeptidase) enzymes, is susceptible to oxidation. Arginyl transferase (ATE) enzymes conjugate oxidized Cys (*Cys) to Arg, which in turn recruits the Arg-specific N-recognin PRT6 (), an N-end rule pathway-specialized E3 ubiquitin ligase that labels the substrate for degradation through the 26S proteasome (see Box 1 for additional details of the pathway). Cys oxidation can be promoted by specific thiol oxygenases called plant Cys oxidases (PCOs): In the presence of oxygen, PCOs convert Cys into Cys-sulfinic acid, which acts as an ATE substrate (). Therefore, PCOs target ERF-VII proteins to the proteasome in an oxygen-dependent fashion. Besides oxygen, nitric oxide (NO) also promotes ERF-VII turnover via the Arg-Cys/NERP, through a still-undetermined Cys-dependent mechanism (; ). Finally, although N-terminal Cys reactivity to hydrogen peroxide (H2O2) has not been assessed in ERF-VII proteins, *Cys forms generated in relation to H2O2 concentration () could in principle play a role in the pathway, by either working as an alternative ATE substrate or interfering with Cys-sulfinic acid catalysis. Plasma membrane localization has been observed for RAP2.3 () and RAP2.12 (; ). As the latter has been found to be associated with peripheral membrane proteins belonging to the ACBP (Acyl-CoA binding protein) family, it has been proposed that this interaction is useful to maintain an inactive pool of RAP2.12 factor at the plasma membrane (). ERF-VIIs have a primary role as master activators of the hypoxic metabolism. ERF-VII transcription factors (represented in this figure by the five subfamily members from Arabidopsis, AtRAP2.2/2.3/2.12 and AtHRE1/2) exert direct control on the hypoxia-inducible expression of plant anaerobic genes by binding an HRPE (hypoxia response promoter element) motif present in their promoters (e.g. ADH, PDC, LBD41, HRE1 and HRE2, and HRA1; ). The hypoxia-inducible factors HRE1 and HRE2 are further controlled at the posttranscriptional level through the Arg-Cys/NERP (). During hypoxic regulation, HRA1 acts as a feedback repressor of anaerobic gene expression, by interaction with RAP2.12 (). The SINAT pathway, which is an N-end rule pathway-independent proteolysis, is also shown. RAP2.12 can be ubiquitinated by the E3 ligases SINAT1/2 (). These proteins modulate the autophagy pathway and thereby enhance Arabidopsis tolerance to nutrient starvation (). In fact, autophagy responses are also activated during hypoxia and contribute to plant submergence tolerance (, and ). This evidence suggests that an additional tier of regulation might connect the ERF-VIIs to submergence responses, through the SINAT factors. Solid lines refer to experimentally established reactions or relationships, dashed lines to hypothetical relationships drawn from observed regulation, and dotted lines depict hypothetical reactions.
Paper: Group VII Ethylene Response Factors in Arabidopsis: Regulation and Physiological Roles. Beatrice Giuntoli, et al. Plant Physiol. 2018 Feb;176(2):1143-1155. PMC5813551, F1
Pathway figure: Regulation of group-VII ERF factor stability in Arabidopsis
